Compound: Pelargonidin 3-O-beta-D-sambubioside
KEGG compound C20489

## Properties
  Formula: C26H29O14
  Exact mass: 565.1557
  Mol weight: 565.50

## Reactions
  Pelargonidin 3-O-glucoside + UDP-D-xylose <=> Pelargonidin 3-O-beta-D-sambubioside + UDP (R10290, EC 2.4.2.51)
  Pelargonidin 3-O-beta-D-sambubioside + UDP-glucose <=> Pelargonidin 5-O-beta-D-glucoside 3-O-beta-D-sambubioside + UDP (R10293, EC 2.4.1.295)

## Pathways
  Anthocyanin biosynthesis (map00942)

## Classification
  Lipids > PK  Polyketides > PK12 Flavonoids > PK1201 Anthocyanidins
  Dietary phytochemicals [br08012.html] > Flavonoids

## Cross-references
  PubChem: 172232238
  ChEBI: 74809
  LIPIDMAPS: LMPK12010017
